Fumarylacetoacetate (cpd00780) in ModelSEED biochemistry

formula C8H6O6, charge -2, mass 198.0; SMILES O=C([O-])/C=C/C(=O)CC(=O)CC(=O)[O-]; InChIKey GACSIVHAIFQKTC-OWOJBTEDSA-L

Synonyms: (2E)-4,6-dioxooct-2-enedioate; 4-Fumarylacetoacetate; 4-Fumarylacetoacetic acid; 4-fumaryl-acetoacetate; 4-fumarylacetoacetate; 4-fumarylacetoacetate dianion

KEGG C01061; MetaCyc 4-FUMARYL-ACETOACETATE; ChEBI 18034; BiGG 4fumacac

Formed in:
- 4-Maleylacetoacetate <=> Fumarylacetoacetate (rxn02276, EC 5.2.1.2)
Consumed in:
- H2O + Fumarylacetoacetate => H+ + Fumarate + Acetoacetate (rxn00993, EC 3.7.1.2)
- Fumarylacetoacetate => Fumarate + Acetoacetate (rxn30672)